Benzethonium
Homo sapiens, Comparative Toxicogenomics Database, MeSH D001558

Benzethonium results in increased expression of mRNA:
- ALDH1L2, ASNS, CHAC1, DDIT3, DDIT4, HERPUD1, INSIG1, LDLR, NR4A2, PSAT1, SESN2, SLC7A11 (PMID 37149095)
- CXCL8 (PMID 29594315)

Benzethonium results in decreased expression of protein:
- CCL2, CCL3, CCL4, CCL5, CXCL8, VEGFA (PMID 20116850)

Benzethonium results in increased expression of:
- MIR616, RNA5SP232, RNA5SP234, RNU4-79P, RNU6-1014P (PMID 37149095)

Benzethonium results in decreased expression of mRNA:
- ARRDC4, IGHG1, ZNF675 (PMID 37149095)
- IL1B (PMID 29594315)

Benzethonium results in decreased expression of:
- MIR376B, MIR4521, RNU6-490P, RNU6-767P (PMID 37149095)

Benzethonium results in decreased activity of protein:
- KCNA3, KCNH2 (PMID 21362439)

Benzethonium results in decreased expression of protein modified form:
- IL6R (PMID 20116850)

Interactions in context:
- [Benzethonium co-treated with Ionomycin co-treated with Tetradecanoylphorbol Acetate] results in decreased expression of IFNG mRNA (PMID 29594315)
- [Benzethonium co-treated with Ionomycin co-treated with Tetradecanoylphorbol Acetate] results in decreased expression of IL2 mRNA (PMID 29594315)
- [Benzethonium results in decreased activity of KCNA3 protein] which results in decreased import of Thallium (PMID 21362439)
- [Benzethonium results in decreased activity of KCNH2 protein] which results in decreased import of Thallium (PMID 21362439)
- Benzethonium inhibits the reaction [SLC22A2 protein results in increased uptake of 4-(4-dimethylaminostyryl)-1-methylpyridinium] (PMID 21599003)

Effects on cell and tissue processes:
- Benzethonium results in increased negative regulation of cardiac muscle cell contraction, in Induced Pluripotent Stem Cells, Myocytes, Cardiac (PMID 34592322)
- Benzethonium results in increased negative regulation of membrane repolarization during cardiac muscle cell action potential, in Induced Pluripotent Stem Cells, Myocytes, Cardiac (PMID 34592322)
